ATP-binding cassette sub-family G member 2 (gene ABCG2, UniProt Q9UNQ0, HMDBP02257, locus 4q22); also called Breast cancer resistance protein, CD338 antigen, CDw338, Mitoxantrone resistance-associated protein, Placenta-specific ATP-binding cassette transporter

Organism: Homo sapiens
Type: transporter
EC: 7.6.2.-, 7.6.2.2
Location: Cell membrane; Multi-pass membrane protein
General function: Involved in ATP binding
Specific function: Xenobiotic transporter that may play an important role in the exclusion of xenobiotics from the brain. May be involved in brain-to-blood efflux. Appears to play a major role in the multidrug resistance phenotype of several cancer cell lines. When overexpressed, the transfected cells become resistant to mitoxantrone, daunorubicin and doxorubicin, display diminished intracellular accumulation of daunorubicin, and manifest an ATP- dependent increase in the efflux of rhodamine 123
Domains: ABC_tran (PF00005), ABC2_membrane (PF01061)

Pathways
Acetaminophen Metabolism Pathway (SMP00640); Docetaxel Action Pathway (SMP00435); Doxorubicin Metabolism Pathway (SMP00650); Erlotinib Action Pathway (SMP00472); Irinotecan Action Pathway (SMP00433); Irinotecan Metabolism Pathway (SMP00600); Lamivudine Metabolism Pathway (SMP00649); Mycophenolic Acid Metabolism Pathway (SMP00652); Paclitaxel Action Pathway (SMP00434)

Associated metabolites
Folic acid (PMID 12874005); Nelfinavir (PMID 15007102); Cladribine (PMID 18765824); Diethylstilbestrol (PMID 12533678); Gefitinib (PMID 15155841, 19708828, 19567673, 19493273, 19148526); 5-Hydroxyomeprazole (PMID 15313923, 19076159); Sorafenib (PMID 19773380, 20103600); Teniposide (PMID 12649196); Hydroxylansoprazole (PMID 19076159); Prazosin (PMID 20423956, 11437380); Tetrahydrocannabinol (PMID 19887017); Ritonavir (PMID 15007102); Oxaliplatin (PMID 18801423); Erlotinib (PMID 19493273); Vincristine (PMID 12649196); Methotrexate (PMID 12682043, 15313923, 12741957, 12874005, 14500392, 19076159, 19691360, 19427995, 19232821); N-desmethylimatinib (PMID 15059881, 19708828, 19710702, 20423956, 15251980, 19785662, 15805252, 15918555, 15970668, 16303243, 16543472); Testosterone (PMID 12668685); Clofarabine (PMID 18765824); O-Desmethylverapamil (D-702) (PMID 15155841); N-Desmethyltamoxifen (PMID 12668685); Daunorubicin (PMID 12668685, 11437380, 14645676); Nitrofurantoin (PMID 19754918); Lamivudine (PMID 12488537); Riluzole (PMID 19146924); Cortisol (PMID 12920197); Irinotecan (PMID 12488537, 11309344); Etoposide (PMID 12488537, 12649196); Estradiol (PMID 12920197, 11927002); Sulfasalazine (PMID 20071452, 18841445, 19541926); Telmisartan (PMID 20222053); Dactinomycin (PMID 12488537); Doxorubicin (PMID 12682043, 12488537, 11437380, 12649196, 19708828, 19427995, 19232821, 19390592); Glyburide (PMID 16460798, 20159988); Topotecan (PMID 15059881, 11309344, 12533678, 10493507, 11036110, 12649196, 15313923, 20460504, 19567673, 10777678, 10912951, 10930538); Novobiocin (PMID 16460798, 14618629, 20307139); Mitoxantrone (PMID 14500392, 20307139, 16434618, 10806112, 12488537, 12533678, 10493507, 11437380, 12920197, 14566825, 14645676, 12649196, 10485464, 19708828, 19782742, 19548284, 19572416, 19501160, 19252303, 19172464, 19427995, 19493273, 19148526, 10070941, 10606239, 10777678, 11036110); Saquinavir (PMID 15007102, 16284458); Dexamethasone (PMID 20307139); Dasatinib (PMID 20423956, 19785662); Sunitinib (PMID 19773380, 19232821, 18971320); Genistein (PMID 15205350, 15102949, 19754918); Daidzin (PMID 19754918); Taurocholic acid (PMID 12920197); Cholesterol (PMID 12668685); Nilotinib (PMID 19427995, 19785662, 20810928); Cabazitaxel; 4-Methylumbelliferone sulfate; Pheophorbide a

Gene Ontology
Component: membrane; cell part
Function: nucleoside-triphosphatase activity; atpase activity; binding; nucleotide binding; atp binding; adenyl ribonucleotide binding; adenyl nucleotide binding; purine nucleoside binding; nucleoside binding; hydrolase activity, acting on acid anhydrides; hydrolase activity, acting on acid anhydrides, in phosphorus-containing anhydrides; hydrolase activity; pyrophosphatase activity; catalytic activity

References
PMID 14702039, PMID 15489334, PMID 9850061, PMID 9861027, PMID 11306452, PMID 11533706, PMID 12958161, PMID 9892175, PMID 11590207, PMID 15807535, PMID 15670731, PMID 15769853, PMID 17686774, PMID 12111378, PMID 15618737, PMID 12544509, PMID 15838659